roxarsone (and nitarsone) degradation IV

Organisms with evidence: not recorded in this copy
Source: MetaCyc
The source copy stores no step order; order and directions below are inferred from shared metabolites.

Identifier: PWY-8265
Pathway class: Roxarsone Degradation
Expected taxonomic range: Archaea; Bacteria

Reaction steps:
1. roxarsone + 3 NADPH + 4 H+ => (3-amino-4-hydroxyphenyl)arsonate + 3 NADP+ + 2 H2O (EC 1.7.1.M3; RXN-22367)
   enzyme: roxarsone(V) nitroreductase, gene not recorded
2. (3-amino-4-hydroxyphenyl)arsonate => (3-amino-4-hydroxyphenyl)arsonous acid (RXN-22374)
   no enzyme is linked to this step in the database
3. (3-amino-4-hydroxyphenyl)arsonous acid => (3-amino-4-hydroxyphenyl)arsonous acid [out] (RXN-22355)
   enzyme: (3-amino-4-hydroxyphenyl)arsonous acid permease, gene not recorded
4. nitarsone (V) + 3 NADPH + 3 H+ => arsanilate + 3 NADP+ + 2 H2O (EC 1.7.1.M3; RXN-22373)
   enzyme: rnitarsone(V) nitroreductase, gene not recorded
5. arsanilate => (4-aminophenyl)arsonous acid (RXN-22375)
   no enzyme is linked to this step in the database
6. (4-aminophenyl)arsonous acid => (4-aminophenyl)arsonous acid [out] (RXN-22357)
   enzyme: (4-aminophenyl)arsonous acid permease, gene not recorded
